OBSCN-AS1 (Homo sapiens): relations recorded in Comparative Toxicogenomics Database

OBSCN-AS1 is affected by all-trans-retinoic acid [PMID 33167477]; bis(2-ethylhexyl) phthalate [PMID 31163220]; cadmium atom [PMID 35301059]; silicon dioxide [PMID 25895662].